MRX20 (SGD:S000001941)
GO-CAM causal activity model. Organism: Saccharomyces cerevisiae S288C.

Annotated activities:
- MRX20 acts in mitochondrial transport [PMID 10930523]
- MRX20 has no recorded molecular function [GO_REF:0000015]
Other statements:
- MRX20 (located in mitochondrial inner membrane) [PMID 10930523]